Type: protein
Organism: Homo sapiens

Curated causal relations that act on it:
- PRKACA (cAMP-dependent protein kinase catalytic subunit alpha) up-regulates the activity of [this protein] by phosphorylation at Ser65 (HSHSPRHsLRHSPGS).
  Evidence (PMID 30017192; Homo sapiens): In this study, we found that PKCα stabilized and activated PIM-1L by phosphorylation at Ser65. The PIM-1L phosphorylation suppressed sotrastaurin-induced apoptosis. These findings suggest that PKCα promotes cell survival and proliferation by upregulating PIM-1L in acute myeloid leukemia.
- ERG (Transcriptional regulator ERG) increases the expression of [this protein] by transcriptional regulation (indirect).
  Evidence (PMID 22140532; Homo sapiens): ERG deregulation induces [this protein] over-expression and aneuploidy in prostate epithelial cells. The up-regulation of [this protein] induced by tERG over-expression significantly modified Cyclin B1 levels and increased the percentage of aneuploid cells in the RWPE-1 cell line after taxane-based treatment. Here we provide the first evidence for an ERG-mediated [this protein] up-regulation in prostate cells in vitro and in vivo, suggesting a direct effect of ERG transcriptional activity in the alteration of genetic stability.
- FLT3 (Receptor-type tyrosine-protein kinase FLT3) increases the expression of [this protein] by transcriptional regulation (indirect).
  Evidence (PMID 15498859; Mus musculus): Pim-1 is a proto-oncogene and is known to be up-regulated by signal transducer and activator of transcription 5 (STAT5), which itself is a downstream target of FLT3 signaling. constitutively activated FLT3 signaling up-regulates Pim-1 expression in leukemia cells.
- HOXA9 (Homeobox protein Hox-A9) increases the expression of [this protein] by transcriptional regulation.
  Evidence (PMID 17327400; Homo sapiens, U-937 cell): Thus [this protein] appears to be a direct transcriptional target of HOXA9 and a mediator of its antiapoptotic and proproliferative effects in early cells.
- STAT5A (Signal transducer and activator of transcription 5A) increases the expression of [this protein] by transcriptional regulation.
  Evidence (PMID 16146838): The results of 2 microarray experiments demonstrated that the aberrant activation of STAT proteins by Flt3-ITDs resulted in the up-regulation of several STAT5-responsive genes, such as Pim-1, Pim-2, and members of the SOCS (suppressor of cytokine signaling) protein family. These results are particularly interesting because recent data point to an important role of Pim kinases in the antiapoptosis of hematopoietic cells.
  Evidence (PMID 15498859; Mus musculus): Pim-1 is a proto-oncogene and is known to be up-regulated by signal transducer and activator of transcription 5 (STAT5), which itself is a downstream target of FLT3 signaling. constitutively activated FLT3 signaling up-regulates Pim-1 expression in leukemia cells.
  Evidence (PMID 15498859; Homo sapiens): Pim-1 is know to be up regulated by signal transducer and activator of transcription 5 (stat5)
- SGI-1776 (chemical) down-regulates [this protein] by chemical inhibition.
  Evidence (Other; Homo sapiens; Selleck)

Regulated entity: PIM1
Identifier: P11309
Protein name: Serine/threonine-protein kinase pim-1